MNXR148387: dTDP-D-galactose:NAD+ 6-oxidoreductase

Reaction: 2 NADH + 2 H(+) + dTDP-D-galacturonate = dTDP-galactose + 2 NAD(+) + H2O
Mass and charge balanced.
Compounds:
- NADH (MNXM10; chebi:57945), C21H27N7O14P2, charge -2, SMILES NC(=O)C1=CN([C@@H]2O[C@H](COP(=O)([O-])OP(=O)([O-])OC[C@H]3O[C@@H](N4C=NC5=C4N=CN=C5N)[C@H](O)[C@@H]3O)[C@@H](O)[C@H]2O)C=CC1
- H(+) (MNXM1; mnx:PROTON), H, charge 1, SMILES [H+]
- dTDP-D-galacturonate (MNXM3267; keggC:C03034), C16H24N2O17P2, charge 0, SMILES CC1=CN([C@H]2C[C@H](O)[C@@H](COP(=O)(O)OP(=O)(O)O[C@H]3O[C@H](C(=O)O)[C@H](O)[C@H](O)[C@H]3O)O2)C(=O)NC1=O
- dTDP-galactose (MNXM1105950; keggC:C02097), C16H26N2O16P2, charge 0, SMILES CC1=CN([C@H]2C[C@H](O)[C@@H](COP(=O)(O)OP(=O)(O)O[C@H]3O[C@H](CO)[C@H](O)[C@H](O)[C@H]3O)O2)C(=O)NC1=O
- NAD(+) (MNXM8; chebi:57540), C21H26N7O14P2, charge -1, SMILES NC(=O)C1=CC=C[N+]([C@@H]2O[C@H](COP(=O)([O-])OP(=O)([O-])OC[C@H]3O[C@@H](N4C=NC5=C4N=CN=C5N)[C@H](O)[C@@H]3O)[C@@H](O)[C@H]2O)=C1
- H2O (WATER; mnx:WATER), H2O, charge 0, SMILES [H]O[H]
EC numbers: 1.1.1.186 (dTDP-galactose 6-dehydrogenase)

The same reaction in each source database:
- KEGG R03826 (dTDP-D-galactose:NAD+ 6-oxidoreductase): dTDP-galactose + H2O + 2 NAD+ <=> dTDP-D-galacturonate + 2 NADH + 2 H+
- ModelSEED rxn02708 (dTDP-D-galactose:NAD+ 6-oxidoreductase; R03826): H2O + 2 NAD + dTDP-galactose = 2 NADH + 3 H+ + dTDP-D-galacturonate
